Category: Lectin
Organism: Homo sapiens
Source: UniProt keyword, keyword

Members (171):
- ACAN, ADGRL1, ADGRL2, ADGRL3, APCS, ASGR1, ASGR2, ATRN, ATRNL1, BCAN, BSG, CALR, CALR3, CANX, CD207, CD209, CD22, CD248, CD302, CD33, CD69, CD72, CD93, CEMIP, CEMIP2, CHI3L1, CHI3L2, CHODL, CLC, CLEC10A, CLEC11A, CLEC12A, CLEC12B, CLEC14A, CLEC17A, CLEC18A, CLEC18B, CLEC18C, CLEC19A, CLEC1A, CLEC1B, CLEC20A, CLEC2A, CLEC2B, CLEC2D, CLEC2L, CLEC3A, CLEC3B, CLEC4A, CLEC4C
- CLEC4D, CLEC4E, CLEC4F, CLEC4G, CLEC4M, CLEC5A, CLEC6A, CLEC7A, CLEC9A, CLECL1P, COLEC10, COLEC11, COLEC12, CRYBG1, CRYBG2, CRYBG3, DCDC1, DGCR2, EVA1C, FAM3A, FAM3B, FAM3C, FAM3D, FBXO2, FCER2, FCN1, FCN2, FCN3, FREM1, GALNT1, GALNT10, GALNT11, GALNT12, GALNT13, GALNT14, GALNT15, GALNT16, GALNT17, GALNT18, GALNT2, GALNT3, GALNT4, GALNT5, GALNT6, GALNT7, GALNT8, GALNT9, GALNTL6, GRIFIN, ITLN1
- ITLN2, KLRB1, KLRC1, KLRC2, KLRC3, KLRD1, KLRF1, KLRF2, KLRG1, KLRG2, KLRK1, LAYN, LGALS1, LGALS12, LGALS13, LGALS14, LGALS16, LGALS2, LGALS3, LGALS4, LGALS7B, LGALS8, LGALS9, LGALS9B, LGALS9C, LGALSL, LMAN1, LMAN1L, LMAN2, LMAN2L, LY75, MAG, MBL2, MRC1, MRC2, NCAN, NPTX2, OLR1, OS9, PKD1, PKD1L2, PKD1L3, PLA2R1, POMGNT1, PRG2, PRG3, REG1A, REG1B, REG3A, REG3G
- REG4, SELE, SELL, SELP, SFTPA1, SFTPA2, SFTPD, SIGLEC1, SIGLEC10, SIGLEC11, SIGLEC12, SIGLEC14, SIGLEC16, SIGLEC5, SIGLEC6, SIGLEC7, SIGLEC8, SIGLEC9, VCAN, ZG16, ZG16B